STE13 (SGD:S000005745)
GO-CAM causal activity model. Organism: Saccharomyces cerevisiae S288C.

Annotated activities:
- STE13 has aminopeptidase activity [direct assay: PMID 6339075]
- STE13 acts in peptide pheromone maturation [mutant phenotype: PMID 6339075]
Other statements:
- STE13 (located in trans-Golgi network) [direct assay: PMID 8308064]